factor F430 seco-precursor (cpd24798) in ModelSEED biochemistry

formula C42H47N6NiO14, charge -5, mass 925.0; SMILES C[C@@]12CC(=O)N[C@@]13C[C@H]1[C@@H](CCC(=O)[O-])[C@](C)(CC(N)=O)C4=[N+]1[Ni-2]15[N]6C(=CC(=[N+]31)[C@H]2CCC(=O)[O-])[C@@H](CC(=O)[O-])[C@@H](CCC(=O)[O-])C6=CC1=[N+]5C(C4)[C@@H](CC(=O)[O-])C1CCC(=O)[O-]; InChIKey SHHAZHWHEJAMLZ-VVFRLTQYSA-I

Synonyms: 15,173-seco-F430-173-acid

MetaCyc CPD-7592

Formed in:
- tetrahydrocorphinate <=> factor F430 seco-precursor (rxn24590)
- H2O + ATP + dihydrocorphinate + 3 Donor-H2 <=> ADP + Phosphate + 3 Acceptor + factor F430 seco-precursor (rxn46441, EC 6.3.3.7)
Consumed in:
- H+ + factor F430 seco-precursor <=> H2O + Factor F430 (rxn24591)
- ATP + factor F430 seco-precursor <=> ADP + Phosphate + Factor F430 (rxn47116, EC 6.4.1.9)